Figure 2:. Adaptive response programs in tumor cells and in the tumor ecosystem
Therapeutic opportunities created by adaptive responses to targeted therapies in cancer. Marilyne Labrie, et al. Nat Rev Cancer. ;22(6):323-339. PMC9149051, F2

(A) Examples of adaptive responses that bypass inhibition of the PI3K/mTOR pathway: 1) Transcriptional upregulation of RTKs via FOXO transcription factors, 2) secretion of autocrine growth factors via release of the mTOR-driven IRS1 negative feedback loop and 3) utilization of a non-targeted isoform of PI3K. We also highlight another example of signaling rewiring following EGFR inhibition due to downregulation of negative mediators in the PI3K pathway such as PTEN. Purple bolded arrows indicate adaptive responses following each targeted therapy (e.g. EGFRi, PI3Ki, PARPi, MEKi). (B) Engagement of DNA repair pathways to mitigate DNA damage and replication stress. DNA damaging anti-cancer therapies (examples of chemotherapy and PARP inhibition) induce activation of DNA integrity sensors ATM/ATR that induce cell cycle arrest and active DNA repair pathways. PI3K inhibition promotes DNA damage by depletion of nucleoside availability that is required for DNA repair. MEK inhibition represents another example that decreases the levels of DNA repair pathway members resulting in elevated DNA damage. (C) Stress response pathways feed into kinases that phosphorylate eIF2α to induce cap-independent translation of transcription factors that regulate stress homeostasis (integrated stress response). For example, BRAF inhibition mediates metabolic stress via upregulating the upstream kinase GCN2, while RTK inhibition results in PERK upregulation and endoplasmic reticulum (ER) stress. Targeted therapies (e.g. BRAFi) can also result in unbalanced generation of reactive oxygen species (ROS) that via the same eIF2α kinases engage ROS-mitigation programs that are regulated by transcription factors such as NRF2 and NFkB. (D) Tumor-immune paracrine signaling following BRAF inhibition that mediates immunoevasion (proliferation of pro-tumor M2 macrophages) and reactivation of ERK in tumor cells via macrophage-derived VEGF. BRAF inhibition has also been shown to reactivate focal adhesion kinase-driven ERK in melanoma cells via cancer associated fibroblast-mediated extracellular matrix remodeling. Purple bolded arrows indicate adaptive responses resulting from cell-cell communication.

Candidate Homo sapiens genes, from OCR of the figure and alias matching: IRS1, MTOR, EGFR, CDK1, WEE1, CDK2, ATM, ATR, H2AX, RAD51, BRCA1
Candidate Mus musculus genes, from OCR of the figure and alias matching: Irs1, ras, ba, Mtor, Egfr, Cdk1, Wee1, Cdk2, Atm, Atr, H2ax, Rad51, Brca1
